Pyrazinamide
Mammalia, Comparative Toxicogenomics Database, MeSH D011718

Interactions in context:
- Pyrazinamide inhibits the reaction [Glucose promotes the reaction [Clofibrate results in increased activity of [PPARA protein binds to RXRA protein]]] (PMID 18812576)
